MRPL40 (mitochondrial ribosomal protein L40)
Signalling relations curated in SPIKE. Organism: Homo sapiens.

- Interacts with: HLA-B (Y2H) [PMID 17145710, 17353931]